MNXR191105: Beta-D-Glucose-6-phosphate NADP+ 1-oxoreductase

Reaction: 6-phospho-D-glucono-1,5-lactone (MNXM1104491) + H(+) (MNXM1) + NADPH (MNXM738702) = beta-D-glucose 6-phosphate (MNXM1105856) + NADP(+) (MNXM5)
Mass and charge balanced.
Compounds:
- 6-phospho-D-glucono-1,5-lactone (MNXM1104491; chebi:57955), C6H9O9P, charge -2, SMILES O=C1O[C@H](COP(=O)([O-])[O-])[C@@H](O)[C@H](O)[C@H]1O
- H(+) (MNXM1; mnx:PROTON), H, charge 1, SMILES [H+]
- NADPH (MNXM738702; chebi:57783), C21H26N7O17P3, charge -4, SMILES NC(=O)C1=CN([C@@H]2O[C@H](COP(=O)([O-])OP(=O)([O-])OC[C@H]3O[C@@H](N4C=NC5=C4N=CN=C5N)[C@H](OP(=O)([O-])[O-])[C@@H]3O)[C@@H](O)[C@H]2O)C=CC1
- beta-D-glucose 6-phosphate (MNXM1105856; chebi:58247), C6H11O9P, charge -2, SMILES O=P([O-])([O-])OC[C@H]1O[C@@H](O)[C@H](O)[C@@H](O)[C@@H]1O
- NADP(+) (MNXM5; chebi:58349), C21H25N7O17P3, charge -3, SMILES NC(=O)C1=CC=C[N+]([C@@H]2O[C@H](COP(=O)([O-])OP(=O)([O-])OC[C@H]3O[C@@H](N4C=NC5=C4N=CN=C5N)[C@H](OP(=O)([O-])[O-])[C@@H]3O)[C@@H](O)[C@H]2O)=C1
EC numbers: 1.1.1.363 (glucose-6-phosphate dehydrogenase [NAD(P)(+)]); 1.1.1.49 (glucose-6-phosphate dehydrogenase (NADP(+)))

The same reaction in each source database:
- BiGG G6PBDH (Beta-D-Glucose-6-phosphate NADP+ 1-oxoreductase): 6-phospho-D-glucono-1,5-lactone + H+ + Nicotinamide adenine dinucleotide phosphate - reduced = Nicotinamide adenine dinucleotide phosphate + Beta D glucose 6 phosphate C6H11O9P
- BiGG G6PBDHh (Glucose 6-phosphate dehydrogenase (g6p-B)): 6-phospho-D-glucono-1,5-lactone + H+ + Nicotinamide adenine dinucleotide phosphate - reduced = Beta D glucose 6 phosphate C6H11O9P + Nicotinamide adenine dinucleotide phosphate
- BiGG G6PDHg (Glucose-6-phosphatedehydrogenase,glycosomal): H+ + Nicotinamide adenine dinucleotide phosphate - reduced + 6-phospho-D-glucono-1,5-lactone = Nicotinamide adenine dinucleotide phosphate + Beta D glucose 6 phosphate C6H11O9P
- KEGG R02736 (beta-D-glucose-6-phosphate:NADP+ 1-oxoreductase): beta-D-Glucose 6-phosphate + NADP+ <=> D-Glucono-1,5-lactone 6-phosphate + NADPH + H+
- SABIO-RK 18: NADP+ + beta-D-Glucose 6-phosphate = H+ + NADPH + 6-Phospho-D-glucono-1,5-lactone
- ModelSEED rxn01975 (beta-D-Glucose-6-phosphate:NADP+ 1-oxoreductase; 6-phosphoglucose dehydrogenase; D-glucose 6-phosphate dehydrogenase; D-glucose-6-phosphate:NADP+ 1-oxidoreductase; Entner-Doudoroff enzyme; G6PD; G6PDH; GPD; NADP-dependent glucose 6-phosphate dehydrogenase; NADP-glucose-6-phosphate dehydrogenase; R02736; Zwischenferment; glucose 6-phosphate dehydrogenase (NADP); glucose-6-phosphate 1-dehydrogenase; glucose-6-phosphate dehydrogenase): NADP + beta-D-Glucose 6-phosphate = NADPH + H+ + 6-phospho-D-glucono-1-5-lactone
- ModelSEED rxn19775 (glucose-6-phosphate dehydrogenase; 6-phosphoglucose dehydrogenase; D-glucose 6-phosphate dehydrogenase; D-glucose-6-phosphate:NADP+ 1-oxidoreductase; Entner-Doudoroff enzyme; G6PD; G6PDH; GLU6PDEHYDROG-RXN.p; GPD; NADP-dependent glucose 6-phosphate dehydrogenase; NADP-glucose-6-phosphate dehydrogenase; Zwischenferment; beta-D-Glucose-6-phosphate:NADP+ 1-oxoreductase; glucose 6-phosphate dehydrogenase (NADP); glucose-6-phosphate 1-dehydrogenase): NADP + beta-D-Glucose 6-phosphate = NADPH + H+ + 6-phospho-D-glucono-1-5-lactone
- ModelSEED rxn27877 (glucose-6-phosphate dehydrogenase; 6-phosphoglucose dehydrogenase; D-glucose 6-phosphate dehydrogenase; D-glucose-6-phosphate:NADP+ 1-oxidoreductase; Entner-Doudoroff enzyme; G6PD; G6PDH; GLU6PDEHYDROG-RXN.d; GPD; NADP-dependent glucose 6-phosphate dehydrogenase; NADP-glucose-6-phosphate dehydrogenase; Zwischenferment; beta-D-Glucose-6-phosphate:NADP+ 1-oxoreductase; glucose 6-phosphate dehydrogenase (NADP); glucose-6-phosphate 1-dehydrogenase): NADP + beta-D-Glucose 6-phosphate = NADPH + H+ + 6-phospho-D-glucono-1-5-lactone
- ModelSEED rxn38115 (GLU6PDEHYDROG-RXN.n; 6-phosphoglucose dehydrogenase; D-glucose 6-phosphate dehydrogenase; D-glucose-6-phosphate:NADP+ 1-oxidoreductase; Entner-Doudoroff enzyme; G6PD; G6PDH; GPD; NADP-dependent glucose 6-phosphate dehydrogenase; NADP-glucose-6-phosphate dehydrogenase; Zwischenferment; beta-D-Glucose-6-phosphate:NADP+ 1-oxoreductase; glucose 6-phosphate dehydrogenase (NADP); glucose-6-phosphate 1-dehydrogenase; glucose-6-phosphate dehydrogenase): NADP + beta-D-Glucose 6-phosphate = NADPH + H+ + 6-phospho-D-glucono-1-5-lactone
- VMH G6PBDH: Nicotinamide adenine dinucleotide phosphate + beta-D-glucose 6-phosphate => Nicotinamide adenine dinucleotide phosphate - reduced + h + 6-phospho-D-glucono-1,5-lactone
